Diagram representing the possible endogenous and exogenous TLR activation pathways and the accompanying response.Abbreviation: TLR, toll-like receptor
Genomics in cardiovascular diseases: analysis of the importance of the toll-like receptor signaling pathway. J Bustamante, et al. Int J Gen Med. 2012;5:849-859. PMC3508562, Figure 1

Automatic matches of the figure's words to Homo sapiens gene names (unchecked): EDA, TLR2, TLR4
